Reaction catalysed:
- pteridine-2,4,6,7-tetrol = xanthine-8-carboxylate + H(+)
Rhea reactions: pteridine-2,4,6,7-tetrol = xanthine-8-carboxylate + H(+) (RHEA:18097)

This is EC 5.5.1.3, tetrahydroxypteridine cycloisomerase.
Class: Isomerases (EC 5.-.-.-) > Intramolecular lyases (EC 5.5.-.-) > Intramolecular lyases (EC 5.5.1.-)
